Pathway figure: Dysregulation of the HPA axis and systemic responses in PTSDThis schematic diagram illustrates the complex neuroendocrine pathways activated by stress in PTSD
Paper: Post-traumatic stress disorder and cardiometabolic dysfunction: Molecular mechanisms and therapeutic targets. Juhyun Song, et al. iScience. 2026 Apr 17;29(4). PMC13090624, F2
Possible Homo sapiens genes, matched automatically to the figure's text: CRH

Caption: Dysregulation of the HPA axis and systemic responses in PTSDThis schematic diagram illustrates the complex neuroendocrine pathways activated by stress in PTSD. Stress stimulates the hypothalamus to release corticotropin-releasing hormone (CRH), which in turn prompts the anterior pituitary to secrete adrenocorticotropic hormone (ACTH). ACTH acts on the adrenal gland, stimulating the adrenal cortex to produce cortisol and the adrenal medulla to release norepinephrine. Additionally, stomach-derived ghrelin exerts a stimulatory effect (+) on the pituitary gland. Cortisol engages in a negative feedback loop (−), inhibiting both the HPA axis and gastric function, while also negatively impacting the prefrontal cortex and hippocampus. Conversely, norepinephrine exerts a positive effect (+) on these brain regions. Systemically, cortisol drives energy compensations (increased gluconeogenesis and lipogenesis), whereas norepinephrine mediates fight-or-flight mechanisms (increased heart rate, blood pressure, and lipolysis). Ultimately, the neuroendocrine impact on the prefrontal cortex and hippocampus leads to cognitive decline, characterized by decreased regional volumes and increased neuroinflammation.ACTH, adrenocorticotropic hormone; CRH, corticotropin-releasing hormone; HPA axis, hypothalamic-pituitary-adrenal axis; PTSD, post-traumatic stress disorder; (+), stimulatory effect/positive regulation; (−), inhibitory effect/negative feedback/downregulation
